A biosynthetic gene cluster
Organism: Aspergillus hancockii (NCBI taxon 1873369)
Biosynthetic class: NRPS, Type I
Locus: MBFL02000005.1, positions 62010-93497. Evidence linking the locus to the compound: Heterologous expression; Enzymatic assays
Annotation: completeness unknown, quality questionable.

Genes, in cluster order
- BBP40_009476 (KAF7597138.1; 700 aa, - strand): hypothetical protein
- BBP40_009477 (KAF7597139.1; 1305 aa, + strand): hypothetical protein. predicted role: biosynthetic; domain order AMP-binding - PCP - Condensation_DCL
- BBP40_009478 (KAF7597140.1; 1020 aa, - strand): hypothetical protein. predicted role: biosynthetic; domain order AMP-binding - PCP - TD
- BBP40_009479 (KAF7597141.1; 335 aa, + strand): hypothetical protein. predicted role: other
- BBP40_009480 (KAF7597142.1; 252 aa, - strand): hypothetical protein. predicted role: biosynthetic, additional; domains Methyltransf_3
- BBP40_009481 (KAF7597143.1; 533 aa, + strand): hypothetical protein. predicted role: biosynthetic, additional
- BBP40_009482 (KAF7597144.1; 286 aa, + strand): hypothetical protein
- BBP40_009483 (KAF7597145.1; 512 aa, + strand): hypothetical protein. predicted role: biosynthetic, additional; domains p450
- BBP40_009484 (KAF7597146.1; 305 aa, - strand): hypothetical protein. predicted role: biosynthetic, additional; domains PhyH
- BBP40_009485 (KAF7597147.1; 484 aa, + strand): hypothetical protein. predicted role: biosynthetic, additional; domains Transferase
- BBP40_009486 (KAF7597148.1; 402 aa, + strand): hypothetical protein
- BBP40_009487 (KAF7597149.1; 158 aa, + strand): hypothetical protein. predicted role: biosynthetic, additional; domains PhyH

Assembly line
Modules named Unk have no recorded position, so they may be out of order or listed twice.
Module Unk01 on BBP40_009477 (NRPS type1): adenylation selecting cinnamic acid [Structure-based inference [PMID 33242032]]
Module Unk02 on BBP40_009478 (NRPS type1): adenylation selecting phenylalanine [Structure-based inference [PMID 33242032]]

References: PMID 33242032, doi:10.1039/D0OB02243H

This cluster makes hancockiamide E, hancockiamide B, hancockiamide C, hancockiamide D and 2 more (MIBiG BGC0002264).

Compounds
- hancockiamide E: SMILES COC1=CC(C[C@H]2CN[C@@H](CC3=CC4=C(OCO4)C(OC)=C3)CN2C(=O)/C=C/C2=CC=CC=C2)=CC(OC)=C1O; database ids npatlas:NPA033183
- hancockiamide B: SMILES COC1=CC(C[C@H]2CN(C(C)=O)[C@@H](CC3=CC=CC=C3)CN2C(=O)/C=C/C2=CC=CC=C2)=CC(OC)=C1O; database ids npatlas:NPA033180
- hancockiamide C: SMILES COC1=CC(C[C@H]2CN(C(C)=O)[C@@H](CC3=CC=CC=C3)CN2C(=O)/C=C/C2=CC=CC=C2)=CC2=C1OCO2; database ids npatlas:NPA033181
- hancockiamide D: SMILES COC1=CC(C[C@H]2CN[C@@H](CC3=CC=CC=C3)CN2)=CC(OC)=C1O; database ids npatlas:NPA033182
- hancockiamide A: SMILES COC1=CC(C[C@H]2CN[C@@H](CC3=CC=CC=C3)CN2C(=O)/C=C/C2=CC=CC=C2)=CC(OC)=C1O; database ids npatlas:NPA033179
- hancockiamide F: SMILES COC1=CC(CC(=O)CN(C(C)=O)[C@H](CNC(=O)/C=C/C2=CC=CC=C2)CC2=CC=CC=C2)=CC2=C1OCO2; database ids npatlas:NPA033184